Pathway: L-isoleucine biosynthesis
Organism: Methanococcus vannielii (strain ATCC 35089 / DSM 1224 / JCM 13029 / OCM 148 / SB)

Class: Amino-acid biosynthesis

Sub-pathway: L-isoleucine from 2-oxobutanoate
Step 2 of 4: Ketol-acid reductoisomerase (NADP(+)), gene ilvC (Mevan_1538), UniProt A6USF9, EC 1.1.1.86
  (2R)-2,3-dihydroxy-3-methylbutanoate + NADP(+) = (2S)-2-acetolactate + NADPH + H(+) [RHEA:22068]
  (2R,3R)-2,3-dihydroxy-3-methylpentanoate + NADP(+) = (S)-2-ethyl-2-hydroxy-3-oxobutanoate + NADPH + H(+) [RHEA:13493]
  Cofactors: Mg(2+)
  Function: Involved in the biosynthesis of branched-chain amino acids (BCAA). Catalyzes an alkyl-migration followed by a ketol-acid reduction of (S)-2-acetolactate (S2AL) to yield (R)-2,3-dihydroxy-isovalerate. In the isomerase reaction, S2AL is rearranged via a Mg-dependent methyl migration to produce 3-hydroxy-3-methyl-2-ketobutyrate (HMKB). In the reductase reaction, this 2-ketoacid undergoes a metal-dependent reduction by NADPH to yield (R)-2,3-dihydroxy-isovalerate.
  Evidence for the pathway: by sequence model
Step 3 of 4: Dihydroxy-acid dehydratase, gene ilvD (Mevan_1329), UniProt A6URV4, EC 4.2.1.9
  (2R)-2,3-dihydroxy-3-methylbutanoate => 3-methyl-2-oxobutanoate + H2O [RHEA:24809]
  (2R,3R)-2,3-dihydroxy-3-methylpentanoate => (S)-3-methyl-2-oxopentanoate + H2O [RHEA:27694]
  Cofactors: [2Fe-2S] cluster, Mg(2+)
  Evidence for the pathway: by sequence model
